Ortholog: antitoxin VapB8
KEGG ortholog K28258
Symbol: vapB8
